Kluyveromyces_marxianus-GEM: Sphingolipid metabolism
Organism: Kluyveromyces marxianus
18 reactions and 18 genes.

1. dihydroceramide[m]+2 ferrocytochrome b5[m]+2 H+[m]+oxygen[m]<=>2 ferricytochrome b5[m]+2 H2O[m]+N-acylsphingosine[m] (r_0392), EC 1.14.-.-
   dihydroceramide + 2 ferrocytochrome b5 + 2 H+ + oxygen <=> 2 ferricytochrome b5 + 2 H2O + N-acylsphingosine  (mitochondrion)
   Genes: dsd1

2. Palmitoyl-CoA:L-serine C-palmitoyltransferase (decarboxylating) (r_0393), EC 2.3.1.50
   L-serine + palmitoyl-CoA => 3-ketosphinganine + CO2 + CoA  (cytoplasm)
   Genes: LCB1 or LCB2

3. Sphinganine:NADP+ 3-oxidoreductase (r_0398), EC 1.1.1.102
   3-ketosphinganine + H+ + NADPH => NADP(+) + sphinganine  (cytoplasm)
   Genes: TSC10

4. ATP:sphinganine 1-phosphotransferase (r_0397), EC 2.7.1.91
   ATP + sphinganine => ADP + H+ + sphinganine 1-phosphate  (cytoplasm)
   Genes: LCB5

5. 3-sn-phosphatidate phosphohydrolase (r_0404), EC 3.1.3.4, 3.1.3.-
   H2O + sphinganine 1-phosphate => phosphate + sphinganine  (cytoplasm)
   Genes: DPP1 or LCB3 or LPP1 or PAH1

6. acyl-CoA:sphingosine N-acyltransferase (r_0402), EC 2.3.1.24
   acyl-CoA + sphinganine => CoA + dihydroceramide  (cytoplasm)
   Genes: LAG1 or lag1

7. N-acylsphingosine amidohydrolase (r_0403), EC 3.5.1.23
   dihydroceramide + H2O => fatty acid + sphinganine  (cytoplasm)
   Genes: YDC1

8. Sphinganine, NADPH: oxygen oxidoreductase (4-hydroxylating) (r_0407)
   H+ + NADPH + oxygen + sphinganine => H2O + NADP(+) + phytosphingosine  (cytoplasm)
   Genes: SUR2

9. Dihydroceramide, NADPH: oxygen oxidoreductase (4-hydroxylating) (r_0408)
   dihydroceramide + H+ + NADPH + oxygen => H2O + NADP(+) + phytoceramide  (cytoplasm)
   Genes: SUR2

10. Phytoceramide amidohydrolase (r_0409), EC 3.5.1.23
   H2O + phytoceramide => fatty acid + phytosphingosine  (cytoplasm)
   Genes: YDC1

11. beta-D-Galactosyl-1,4-beta-D-glucosylceramide galactohydrolase (r_0399), EC 3.2.1.23
   beta-D-galactosyl-(1->4)-beta-D-glucosyl-(1<->1)-ceramide + H2O => beta-D-glucosyl-(1<->1)-ceramide + D-galactose  (cytoplasm)
   Genes: LAC4

12. Sulfatide sulfohydrolase; (r_0400), EC 3.1.6.1, 3.1.6.8
   H2O + sulfatide => galactosylceramide + H+ + sulphate  (cytoplasm)
   Genes: KLMA_60006 or KLMA_80180

13. 3-sn-phosphatidate phosphohydrolase (r_0406), EC 3.1.3.4, 3.1.3.-
   ceramide 1-phosphate + H2O => N-acylsphingosine + phosphate  (cytoplasm)
   Genes: DPP1 or LPP1 or PAH1

14. N-Acylsphingosine amidohydrolase (r_0394), EC 3.5.1.23
   H2O + N-acylsphingosine => fatty acid + sphingosine  (cytoplasm)
   Genes: YDC1

15. ATP:sphingosine 1-phosphotransferase; (r_0396), EC 2.7.1.91
   ATP + sphingosine => ADP + H+ + sphingosine 1-phosphate  (cytoplasm)
   Genes: LCB5

16. sphingosine-1-phosphate palmitaldehyde-lyase (phosphoethanolamine-forming) (r_0401), EC 4.1.2.27, 4.1.2.-
   H+ + sphingosine 1-phosphate => hexadecenal + O-phosphoethanolamine  (cytoplasm)
   Genes: DPL1

17. 3-sn-phosphatidate phosphohydrolase (r_0405), EC 3.1.3.4, 3.1.3.-
   H2O + sphingosine 1-phosphate => phosphate + sphingosine  (cytoplasm)
   Genes: DPP1 or LPP1 or PAH1

18. UDP-glucose:N-acylsphingosine D-glucosyltransferase (r_0395), EC 2.4.1.80
   N-acylsphingosine + UDP-D-glucose => beta-D-glucosyl-(1<->1)-ceramide + H+ + UDP  (cytoplasm)
   Genes: ugcgb